Immunologic Deficiency Syndromes
Organism: Homo sapiens
Source: DisGeNet, disease

Members (17):
- C1QB, C3, C4A, C5, C8A, C8B, C9, CACNA1C, CD36, CD3E, CFD, CFH, DNMT3B, EPG5, FCN3, LEPR, ZAP70